TUBB2A (tubulin, beta 2A)
Signalling relations curated in SPIKE. Organism: Homo sapiens.

- Member of: Tubulin beta (family); tubulin, beta (family)
- Interacts with: LAMA4 (IP) [PMID 16169070]; TGM2 (IP) [PMID 16189514]; RPA2 (IP) [PMID 16169070]; RABAC1 (IP) [PMID 16169070]; PSMD11 (IP) [PMID 16169070]; RIC8A (Y2H) [PMID 16169070]; SDC3 (IP) [PMID 16189514]; MAP4 (IP) [PMID 16189514]; NCALD (IP) [PMID 16189514]; MARK4 (IP) [PMID 16189514]; NPHP1 (IP) [PMID 16713569]; ARL15 (IP) [PMID 16169070]; PAFAH1B3 (IP) [PMID 16169070]; RPLP1 (IP) [PMID 16169070]; MX1 (IP) [PMID 16189514]; DISC1 (Y2H) [PMID 17145710]; RACK1 (IP) [PMID 16189514]; TK1 (IP) [PMID 16169070]; PTPRS (IP) [PMID 16169070]; PLK1 (IP) [PMID 16189514]; SAT1 (IP) [PMID 16169070]; CHGB (IP) [PMID 16169070]; TBCD (IP) [PMID 16189514]; SERPINB9 (IP) [PMID 16169070]